MNXR182931: ATP:1-Phosphatidyl-1D-myo-inositol 4-phosphotransferase

Reaction: ATP (MNXM3) + Phosphatidylinositol (MNXM730331) = ADP (MNXM40333) + phosphatidylinositol 4-phosphate (MNXM95573)
Not balanced or not checked.
Compounds:
- ATP (MNXM3; chebi:30616), C10H12N5O13P3, charge -4, SMILES NC1=NC=NC2=C1N=CN2[C@@H]1O[C@H](COP(=O)([O-])OP(=O)([O-])OP(=O)([O-])[O-])[C@@H](O)[C@H]1O
- Phosphatidylinositol (MNXM730331; seedM:cpd11715), C11H16O13P*2, charge -1, SMILES [*]C(=O)OC[C@@H](COP(=O)([O-])O[C@@H]1[C@H](O)[C@H](O)[C@@H](O)[C@H](O)[C@H]1O)OC([*])=O
- ADP (MNXM40333; chebi:456216), C10H12N5O10P2, charge -3, SMILES NC1=NC=NC2=C1N=CN2[C@@H]1O[C@H](COP(=O)([O-])OP(=O)([O-])[O-])[C@@H](O)[C@H]1O
- phosphatidylinositol 4-phosphate (MNXM95573; chebi:37530)

The same reaction in each source database:
- ModelSEED rxn39391 (ATP:1-Phosphatidyl-1D-myo-inositol 4-phosphotransferase): ATP + Phosphatidylinositol = ADP + H+ + Phosphatidylinositol 4-phosphate
